Type: synthetic organic, approved drug

Targets:
IP receptor [Ptgir] (agonist; pKi 5.7; rat; PMID 17545310)
IP receptor [PTGIR] (agonist, selective; pKi 6.6; human; PMID 17545310)

Ligand: selexipag